Protoporphyrin-IX biosynthesis in Yersinia pseudotuberculosis serotype IB (strain PB1/+)

Class: Porphyrin-containing compound metabolism

Sub-pathway: 5-aminolevulinate from L-glutamyl-tRNA(Glu)
Step 2 of 2: Glutamate-1-semialdehyde 2,1-aminomutase, gene hemL (YPTS_0774), UniProt B2K547, EC 5.4.3.8
  (S)-4-amino-5-oxopentanoate = 5-aminolevulinate [RHEA:14265]
  Cofactors: pyridoxal 5'-phosphate
  Location: Cytoplasm
  Evidence for the pathway: by sequence model

Sub-pathway: coproporphyrinogen-III from 5-aminolevulinate
Step 2 of 4: Porphobilinogen deaminase, gene hemC (YPTS_0196), UniProt B2K065, EC 2.5.1.61
  4 porphobilinogen + H2O = hydroxymethylbilane + 4 NH4(+) [RHEA:13185]
  Cofactors: dipyrromethane
  Evidence for the pathway: by sequence model
Step 4 of 4: Uroporphyrinogen decarboxylase, gene hemE (YPTS_0315), UniProt B2K124, EC 4.1.1.37
  uroporphyrinogen III + 4 H(+) = coproporphyrinogen III + 4 CO2 [RHEA:19865]
  Location: Cytoplasm
  Function: Catalyzes the decarboxylation of four acetate groups of uroporphyrinogen-III to yield coproporphyrinogen-III.
  Evidence for the pathway: by sequence model

Sub-pathway: protoporphyrinogen-IX from coproporphyrinogen-III (O2 route)
Step 1 of 1: Oxygen-dependent coproporphyrinogen-III oxidase, gene hemF (YPTS_2856), UniProt B2K962, EC 1.3.3.3
  coproporphyrinogen III + O2 + 2 H(+) = protoporphyrinogen IX + 2 CO2 + 2 H2O [RHEA:18257]
  Cofactors: a divalent metal cation
  Location: Cytoplasm
  Function: Involved in the heme biosynthesis. Catalyzes the aerobic oxidative decarboxylation of propionate groups of rings A and B of coproporphyrinogen-III to yield the vinyl groups in protoporphyrinogen-IX.
  Evidence for the pathway: by sequence model
